# (R)-3-hydroxytetradecanoly-[acyl-carrier-protein]:UDP-N-acetyl-glucosamine 3-O-(3-hydroxytetradecanoyl)transferase
KEGG reaction R04567

Equation
(3R)-3-Hydroxytetradecanoyl-[acyl-carrier protein] + UDP-N-acetyl-alpha-D-glucosamine <=> Acyl-carrier protein + UDP-3-O-(3-hydroxytetradecanoyl)-N-acetylglucosamine

Compounds
- UDP-N-acetyl-alpha-D-glucosamine (C00043, C17H27N3O17P2)
- Acyl-carrier protein (C00229, HSR)
- (3R)-3-Hydroxytetradecanoyl-[acyl-carrier protein] (C04688, C14H27O2SR)
- UDP-3-O-(3-hydroxytetradecanoyl)-N-acetylglucosamine (C04738, C31H53N3O19P2)

Substrate-product pairs
- Acyl-carrier protein / (3R)-3-Hydroxytetradecanoyl-[acyl-carrier protein] (RC00039)
- UDP-N-acetyl-alpha-D-glucosamine / UDP-3-O-(3-hydroxytetradecanoyl)-N-acetylglucosamine (RC00055)

Pathways
- Lipopolysaccharide biosynthesis (map00540)
- Metabolic pathways (map01100)

Modules
- KDO2-lipid A biosynthesis, Raetz pathway, LpxL-LpxM type (M00060)

Enzymes
- acyl-[acyl-carrier-protein]---UDP-N-acetylglucosamine O-acyltransferase (EC 2.3.1.129)

Orthologs
- UDP-N-acetylglucosamine acyltransferase (lpxA, K00677): Arabidopsis LpxA; E. coli lpxA

Cross-references
- RHEA: 13928
